A KEGG ortholog group

Reactions catalysed:
* NAD+ + H2O <=> Nicotinamide + ADP-ribose (R00102)

Pathways:
* Nicotinate and nicotinamide metabolism (map00760)
* Metabolic pathways (map01100)

Functional classification:
* KEGG Orthology (KO) > Brite Hierarchies > Protein families: signaling and cellular processes > Glycosylphosphatidylinositol (GPI)-anchored proteins
* Enzymes > 2. Transferases > 2.4  Glycosyltransferases > 2.4.2  Pentosyltransferases > 2.4.2.31  NAD+---protein-arginine ADP-ribosyltransferase
* Enzymes > 3. Hydrolases > 3.2  Glycosylases > 3.2.2  Hydrolysing N-glycosyl compounds > 3.2.2.5  NAD+ glycohydrolase
* Glycosylphosphatidylinositol (GPI)-anchored proteins > Enzymes

This ortholog is ADP-ribosyltransferase 2 / NAD+ glycohydrolase.
KEGG ortholog K19980
Symbol: ART2, RT6
EC: 2.4.2.31, 3.2.2.5

Genes in model organisms:
* Mus musculus (house mouse): Art2a, Art2b
* Rattus norvegicus (rat): Art2b

Cross-references:
* GO: 0106274 0003953

References:
* Kanaitsuka T et al. Expression in BALB/c and C57BL/6 mice of Rt6-1 and Rt6-2 ADP-ribosyltransferases that differ in enzymatic activity: C57BL/6 Rt6-1 is a natural transferase knockout. J Immunol 159:2741-9 (1997) PMID:9300695
* Hara N et al. Mouse T-cell antigen rt6.1 has thiol-dependent NAD glycohydrolase activity. J Biochem 128:601-7 (2000) doi:10.1093/oxfordjournals.jbchem.a022792
